Atf2 (activating transcription factor 2)
Mus musculus, TRRUST v2

Content: regulatory links found by sentence-based text mining and checked by hand

Activated targets (11):
- Ccnd1 (cyclin D1): PMID 10464245, 9990041
- Cebpa (CCAAT/enhancer binding protein alpha): PMID 11243868
- Entpd1 (ectonucleoside triphosphate diphosphohydrolase 1): PMID 20178980
- Fgf21 (fibroblast growth factor 21): PMID 25055037
- Fos (Fos proto-oncogene, AP-1 transcription factor subunit): PMID 21069729
- Gabrb3 (GABRB3, gamma-aminobutyric acid type A receptor subunit beta 3): PMID 8703044
- Ins2 (insulin II): PMID 21278380, 10909971
- Pparg (peroxisome proliferator activated receptor gamma): PMID 11243868
- Rela (Rela proto-oncogene, NFKB subunit): PMID 21350211
- Rhob (ras homolog family member B): PMID 11160903
- Serpinb5 (serine (or cysteine) peptidase inhibitor, clade B, member 5): PMID 17700520

Repressed targets (1):
- Il23a (interleukin 23, alpha subunit p19): PMID 18802055

Targets, direction not stated (4):
- Ucp1 (uncoupling protein 1 (mitochondrial, proton carrier)): PMID 15024092
- Per1 (period circadian clock 1): PMID 15226430
- Tnf (tumor necrosis factor): PMID 12509451
- Sox9 (SRY (sex determining region Y)-box 9): PMID 24144697
